Organism: Mesorhizobium japonicum (strain LMG 29417 / CECT 9101 / MAFF 303099) (Mesorhizobium loti (strain MAFF 303099))

Sub-pathway: malonyl-CoA from acetyl-CoA
Step 1 of 1: Acetyl-coenzyme A carboxylase carboxyl transferase subunit alpha, gene accA (mlr3576), UniProt Q98FX7, EC 2.1.3.15
  N(6)-carboxybiotinyl-L-lysyl-[protein] + acetyl-CoA = N(6)-biotinyl-L-lysyl-[protein] + malonyl-CoA [RHEA:54728]
  Location: Cytoplasm
  Function: Component of the acetyl coenzyme A carboxylase (ACC) complex. First, biotin carboxylase catalyzes the carboxylation of biotin on its carrier protein (BCCP) and then the CO(2) group is transferred by the carboxyltransferase to acetyl-CoA to form malonyl-CoA.
  Evidence for the pathway: by sequence model
Step 1 of 1: Acetyl-coenzyme A carboxylase carboxyl transferase subunit beta, gene accD (mlr5075), UniProt Q98CN5, EC 2.1.3.15
  N(6)-carboxybiotinyl-L-lysyl-[protein] + acetyl-CoA = N(6)-biotinyl-L-lysyl-[protein] + malonyl-CoA [RHEA:54728]
  Location: Cytoplasm
  Function: Component of the acetyl coenzyme A carboxylase (ACC) complex. Biotin carboxylase (BC) catalyzes the carboxylation of biotin on its carrier protein (BCCP) and then the CO(2) group is transferred by the transcarboxylase to acetyl-CoA to form malonyl-CoA.
  Evidence for the pathway: by sequence model

Pathway: malonyl-CoA biosynthesis (lipid metabolism) in Mesorhizobium japonicum (strain LMG 29417 / CECT 9101 / MAFF 303099) (Mesorhizobium loti (strain MAFF 303099)).
